TRIM5 (tripartite motif containing 5)
Homo sapiens, UbiBrowser, known E3 ligase substrates

E3 family: RING

Substrates (2):
- STING1 (stimulator of interferon response cGAMP interactor 1): Overexpression of TRIM30α promoted the degradation of STING via K48-linked ubiquitination at Lys275 through a proteasome-dependent pathway.; PMID 26114947
- TRIM5 (tripartite motif containing 5): In addition to the self-ubiquitination, we show that TRIM5alpha is ubiquitinated by another E3 ubiquitin ligase, Ro52, and deubiquitinated by YopJ, one of the pathogenic proteins derived from Yersinia species; PMID 18312418
